Type: protein
Organism: Homo sapiens

Targets:
[this protein] increases the expression of CTSD by transcriptional regulation (indirect). PMID 16219765
[this protein] increases the expression of GPC6 by transcriptional regulation. PMID 21871017
[this protein] increases the expression of IL6 by transcriptional regulation. PMID 17079331
[this protein] increases the expression of PTGS2 by transcriptional regulation. PMID 21871017
[this protein] increases the expression of TFF1 by transcriptional regulation (indirect). PMID 16219765

Regulator: NFATC3
Identifier: Q12968
Protein name: Nuclear factor of activated T-cells, cytoplasmic 3